Regulon: PUL4 regulon
Organism: Saccharomyces cerevisiae S288c
Source: YEASTRACT+
Targets: 55 genes: 0 with DNA binding evidence, 55 with expression evidence, 0 with both
Sign: positive means that the factor raises the gene's expression
Systematic name: YNR063W
Product: Pul4p

Microarray analysis - WT vs TF Deletion (indirect evidence; Reimand 2010, PMID 20385592). Strain BY4741; S288C; R1158. Condition: Standard YPD conditions Dataset ewxtracted from The Longhorn Array Database (LAD). Transcription factor gene deletion. Genes negatively regulated (18):
RIB5, YBR259W, CTP1, HTL1, CGR1, RIE1, SPL2, CSM2, PRI2, YKR070W, ASP3-1, ASP3-2, YKE2, YLR297W, MRPL24, SAP30, INO4, YOR131C

Microarray analysis - WT vs TF Deletion (indirect evidence; Reimand 2010, PMID 20385592). Strain BY4741; S288C; R1158. Condition: Standard YPD conditions Dataset ewxtracted from The Longhorn Array Database (LAD). Transcription factor gene deletion. Genes positively regulated (37):
VBA2, YCR049C, YCR050C, UGA3, ANP1, YFL068W, YFR006W, NUP145, SNU71, BUD9, YHR145C, YHR219W, CDC6, BAT2, PTR2, DPS1, ALT1, ACE2, MSN2, DFG5, VNX1, MKS1, LAP2, AGA1, HOL1,
PUL4, MCH4, AKR2, HIR2, WHI2, LPX1, RPA190, VTS1, SSU1, SVL3, SWI1, YAR047C
